# 3-hydroxy-4-oxoquinoline 2,4-dioxygenase
EC 1.13.11.47
Class: Oxidoreductases > Acting on single donors with incorporation of molecular oxygen (oxygenases) > With incorporation of two atoms of oxygen
Systematic name: 3-hydroxy-1H-quinolin-4-one 2,4-dioxygenase (CO-forming)
Also called: (1H)-3-hydroxy-4-oxoquinoline 2,4-dioxygenase; 3-hydroxy-4-oxo-1,4-dihydroquinoline 2,4-dioxygenase; 3-hydroxy-4(1H)-one, 2,4-dioxygenase; quinoline-3,4-diol 2,4-dioxygenase

Reaction:
  3-hydroxy-1H-quinolin-4-one + O2 = N-formylanthranilate + CO

Reactions in KEGG:
  Quinoline-3,4-diol + Oxygen <=> Formylanthranilate + CO (R04915)
  3-Hydroxy-1H-quinolin-4-one + Oxygen <=> Formylanthranilate + CO (R05719)

Substrates:
  3-hydroxy-1H-quinolin-4-one; O2

Products:
  N-formylanthranilate; CO

Comment:
  Does not contain a metal centre or organic cofactor. Fission of two C-C bonds: 2,4-dioxygenolytic cleavage with concomitant release of carbon monoxide. The enzyme from Pseudomonas putida is highly specific for this substrate.

Orthologs:
  3-hydroxy-4-oxoquinoline 2,4-dioxygenase (qdo, K20209)

History:
  EC 1.13.11.47 created 1999 as EC 1.13.99.5, transferred 2001 to EC 1.13.11.47 (EC 1.12.99.5 created 1999 deleted 2001 as identical)

References:
  Bauer I et al. A novel type of oxygenolytic ring cleavage: 2,4-Oxygenation and decarbonylation of 1H-3-hydroxy-4-oxoquinaldine and 1H-3-hydroxy-4-oxoquinoline. FEMS Microbiol Lett 117:299-304 (1994)
  Bauer I et al. 2,4-dioxygenases catalyzing N-heterocyclic-ring cleavage and formation of carbon monoxide. Purification and some properties of 1H-3-hydroxy-4-oxoquinaldine 2,4-dioxygenase from Arthrobacter sp. Ru61a and comparison with 1H-3-hydroxy-4-oxoquinoline 2,4-dioxygenase from Pseudomonas putida 33/1. Eur J Biochem 240:576-83 (1996) PMID:8856057
  Fischer F et al. Bacterial 2,4-dioxygenases: new members of the alpha/beta hydrolase-fold superfamily of enzymes functionally related to serine hydrolases. J Bacteriol 181:5725-33 (1999) PMID:10482514
